Organism: Homo sapiens
Source: OmniPath curated transcription factor targets

Targets, with the resources that list them (1):
- DDX25 (DEAD-box helicase 25): KEGG

Transcription factor: PLB1 (phospholipase B1)
